Predicted human protein complexes, hu.MAP 2.0, confidence level 2 of 5 (1 is the highest)

Complex 04909: SRSF10, SRSF7, SRRM2, TRA2A, TRA2B
Complex 04912: YEATS4, RUVBL2, RUVBL1, ZNHIT1, JAZF1, SRCAP, DMAP1, EP400, MRGBP, TRRAP, MBTD1, EPC1, KAT5
Complex 04915: BRD4, RTF1
Complex 04918: GMPR, PDXK
Complex 04921: ALOXE3, NBEA
Complex 04925: FAM83D, HMMR
Complex 04929: TULP1, TULP3, TUB
Complex 04931: JMJD6, PHRF1, NSRP1
Complex 04933: ACLY, PKM
Complex 04939: RAB1B, RAB1A
Complex 04954: HTR2C, EVPLL
Complex 04956: INTS10, INTS13, INTS2
Complex 04959: GTPBP4, DDX18
Complex 04965: UBE2M, UAP1, PPA1
Complex 04979: CYP2C18, TMEM260
Complex 04988: MAPKAPK2, RPS6KA5, MAPK14, MKNK1, MKNK2
Complex 04991: ABITRAM, PUS10
Complex 04993: WARS1, ACAA2, EZR, RDX, MSN
Complex 04995: RPL10L, RPL21, RPL27, RPS9, RPL6, RPL4, RPL3
Complex 05001: GUCY1A1, GUCY1A2, GUCY1B1, MXRA7
Complex 05004: HP1BP3, LARP7, CTCF
Complex 05012: RPA3, RPA2, RPA1
Complex 05015: DNMT3A, DNMT3B
Complex 05025: ZC3HAV1, H1-3
Complex 05030: SPECIALin_UniProt_but_no_gene, UGT2B15, UGT2A3
Complex 05033: CCDC117, HSP90AA4P
Complex 05046: C5orf22, SURF2
Complex 05054: INTS9, INTS4, INTS4P2
Complex 05060: DENND2D, NOLC1
Complex 05089: PRPF38A, MFAP1
Complex 05092: EFNB2, EFNB1, SDC3
Complex 05105: COPS7B, COPS7A, COPS4, COPS8, COPS6, COPS5, COPS3, CUL4B, COPS2, GPS1
Complex 05114: NDUFA8, NDUFV3
Complex 05125: ELP2, ELP3, ELP1
Complex 05129: CHAMP1, POGZ
Complex 05130: AKR1B15, ADSS1, ENO1, CFL1
Complex 05133: ATAD5, RFC4
Complex 05136: ICE1, EAF1, ELL
Complex 05139: GABRG2, GABRG1
Complex 05141: ZFYVE19, VPS4B, VPS4A